Regulon: NagQ regulon
Organism: Burkholderia sp. 383
Source: RegPrecise 3
Regulator type: Transcription factor
Regulation mode: repressor
Size: 5 genes in 1 operons
Method: comparative genomics reconstruction; positions are relative to the first gene's start codon
Biological process: N-acetylglucosamine utilization
Effector: N-acetylglucosamine
Regulator family: GntR/Others
Regulator locus tag: Bcep18194_A6155
Regulog: NagQ - Burkholderia

Regulated operons:
Operon nagQ-nagA-nagB2-ptsI-nagE
  Site: TGGTATTATGGTGGTTAT at -71 (score 4.9)
  nagQ (Bcep18194_A6155): Ttranscriptional regulator of N-Acetylglucosamine utilization, GntR family
  nagA (Bcep18194_A6154): N-acetylglucosamine-6-phosphate deacetylase (EC 3.5.1.25)
  nagB2 (Bcep18194_A6153): Glucosamine-6-phosphate deaminase [isomerizing], alternative (EC 3.5.99.6)
  ptsI (Bcep18194_A6152): PTS system, glucose-specific IIA component (EC 2.7.1.69) / Phosphocarrier protein of PTS system / Phosphoenolpyruvate-protein phosphotransferase of PTS system (EC 2.7.3.9)
  nagE (Bcep18194_A6151): PTS system, N-acetylglucosamine-specific IIA component (EC 2.7.1.69) / PTS system, N-acetylglucosamine-specific IIB component (EC 2.7.1.69) / PTS system, N-acetylglucosamine-specific IIC component (EC 2.7.1.69)
